Organism: Homo sapiens

Ligands in cell-cell communication lists:
1. (±)-Tryptophan: listed by MetaLinksDB; metabolite binding; score 908
2. Eicosapentaenoic acid: listed by MetaLinksDB; metabolite binding; score 800
3. L-Glutamic acid: listed by MetaLinksDB; metabolite binding; score 962
4. L-trans-alpha-Amino-2-carboxycyclopropaneacetic acid: listed by MetaLinksDB; metabolite binding; score 283
5. Saccharin: listed by MetaLinksDB; metabolite binding; score 929
6. Sucrose: listed by MetaLinksDB; metabolite binding; score 961

Receptor: TAS1R3
Protein name: Taste receptor type 1 member 3